METTL21EP (Homo sapiens): relations recorded in Comparative Toxicogenomics Database

METTL21EP is affected by aristolochic acid A [PMID 33212167]; benzo[a]pyrene [PMID 27901495]; doxorubicin [PMID 29803840].